Regulon: CopR regulon
Organism: Streptococcus suis 05ZYH33
Source: RegPrecise 3
Regulator type: Transcription factor
Regulation mode: repressor
Size: 3 genes in 1 operons
Method: comparative genomics reconstruction; positions are relative to the first gene's start codon
Biological process: Copper homeostasis
Effector: Copper ion, (Cu2+)
Regulator family: CopY
Regulator locus tag: SSU05_0113
Regulog: CopR - Streptococcaceae

Regulated operons:
- copR-SSU05_0114-copZ. Site: TTGACTACAAATGTAAACTG at -34 (score 5.5). Genes: copR (SSU05_0113): Copper transport transcriptional regulator CopR, CopY family; SSU05_0114: Hypothetical protein; copZ (SSU05_0115): Copper chaperone.
